Curated chemical-gene interactions, Comparative Toxicogenomics Database
Organism: Oryctolagus cuniculus

Interactions in context:
- the compound promotes the reaction [CYP1A2 protein affects the metabolism of Thiabendazole] (PMID 10936227)

Compound: beta-Naphthoflavone (MeSH D019324)
